MNXR153392: Diphosphomevalonate decarboxylase

Reaction: CO2 + ADP + isopentenyl diphosphate + phosphate = ATP + (R)-5-diphosphomevalonate
Mass and charge balanced.
Compounds:
- CO2 (MNXM13; chebi:16526), CO2, charge 0, SMILES O=C=O
- ADP (MNXM40333; chebi:456216), C10H12N5O10P2, charge -3, SMILES NC1=NC=NC2=C1N=CN2[C@@H]1O[C@H](COP(=O)([O-])OP(=O)([O-])[O-])[C@@H](O)[C@H]1O
- isopentenyl diphosphate (MNXM83; chebi:128769), C5H9O7P2, charge -3, SMILES C=C(C)CCOP(=O)([O-])OP(=O)([O-])[O-]
- phosphate (MNXM9; chebi:43474), HO4P, charge -2, SMILES [H]OP(=O)([O-])[O-]
- ATP (MNXM3; chebi:30616), C10H12N5O13P3, charge -4, SMILES NC1=NC=NC2=C1N=CN2[C@@H]1O[C@H](COP(=O)([O-])OP(=O)([O-])OP(=O)([O-])[O-])[C@@H](O)[C@H]1O
- (R)-5-diphosphomevalonate (MNXM733934; chebi:57557), C6H10O10P2, charge -4, SMILES C[C@@](O)(CCOP(=O)([O-])OP(=O)([O-])[O-])CC(=O)[O-]
EC numbers: 4.1.1.33 (diphosphomevalonate decarboxylase)

The same reaction in each source database:
- BiGG DPMVD (Diphosphomevalonate decarboxylase): ADP C10H12N5O10P2 + CO2 CO2 + Isopentenyl diphosphate + Phosphate = ATP C10H12N5O13P3 + R  5 Diphosphomevalonate C6H10O10P2
- BiGG DPMVDx (Diphosphomevalonate decarboxylase): ADP C10H12N5O10P2 + CO2 CO2 + Phosphate + Isopentenyl diphosphate = ATP C10H12N5O13P3 + R  5 Diphosphomevalonate C6H10O10P2
- KEGG R01121 (ATP:(R)-5-diphosphomevalonate carboxy-lyase (adding ATP; isopentenyl-diphosphate-forming); ATP:(R)-5-diphosphomevalonate carboxy-lyase (dehydrating)): ATP + (R)-5-Diphosphomevalonate <=> ADP + Orthophosphate + Isopentenyl diphosphate + CO2
- MetaCyc DIPHOSPHOMEVALONTE-DECARBOXYLASE-RXN: (R)-mevalonate diphosphate + ATP => 3-methylbut-3-en-1-yl diphosphate + CO2 + ADP + phosphate
- Rhea 23732: (R)-5-diphosphomevalonate + ATP = isopentenyl diphosphate + ADP + CO2 + phosphate
- SABIO-RK 1380: ATP + (R)-5-Diphosphomevalonate = ADP + Phosphate + CO2 + Isopentenyl diphosphate
- ModelSEED rxn00829 (ATP:(R)-5-diphosphomevalonate carboxy-lyase (adding ATP; isopentenyl-diphosphate-forming); 5-pyrophosphomevalonate decarboxylase; ATP:(R)-5-diphosphomevalonate carboxy-lyase (adding ATP; ATP:(R)-5-diphosphomevalonate carboxy-lyase (adding ATP, isopentenyl-diphosphate-forming); ATP:(R)-5-diphosphomevalonate carboxy-lyase (dehydrating); R01121; diphosphomevalonate decarboxylase; isopentenyl-diphosphate-forming); mevalonate 5-diphosphate decarboxylase; mevalonate-5-pyrophosphate decarboxylase; pyrophosphomevalonate decarboxylase; pyrophosphomevalonic acid decarboxylase): ATP + 5-diphosphomevalonate = ADP + Phosphate + CO2 + Isopentenyldiphosphate
- VMH DPMVDc: ATP + (R)-5-Diphosphomevalonate => ADP + hydrogenphosphate + Carbon dioxide + Isopentenyl diphosphate
- VMH DPMVDx: ATP + (R)-5-Diphosphomevalonate => ADP + Carbon dioxide + Isopentenyl diphosphate + hydrogenphosphate
